hsa-miR-29a-3p
Mus musculus, miRTarBase

Content: experimentally tested microRNA to target interactions; genes are those of the organism named

Repressed targets with strong evidence (1):
- Akt3 (Akt serine/threonine kinase 3): Luciferase reporter assay, qRT-PCR, Western blot; PMID 26482618, 23764849

Weak evidence from HITS-CLIP聽, PMID 24038734 (2):
Tmem127 Pigs
